Reaction: CO2 (MNXM13) + (R)-4-hydroxymandelate (MNXM7946) = 3-(4-hydroxyphenyl)pyruvate (MNXM153) + O2 (MNXM735438)
Mass and charge balanced.

The same reaction in each source database:
- ModelSEED: O2 + p-hydroxyphenylpyruvate = CO2 + (R)-4-Hydroxymandelate

Names: 4-hydroxyphenylpyruvate:oxygen oxidoreductase (decarboxylating); R05778; 4-hydroxymandelate synthase
EC numbers: 1.13.11.46 (4-hydroxymandelate synthase)
Source identifiers: ModelSEED rxn15552
MetaNetX MNXR173439
